tryptophan degradation I (via anthranilate)

Organism: Mus musculus
Source: MouseCyc (gene list; steps from MetaCyc)

Identifier: TRPCAT-PWY
Synonyms: anthranilate pathway
Pathway class: L-tryptophan Degradation
Part of: superpathway of aromatic compound degradation via 3-oxoadipate; L-tryptophan degradation XI (mammalian, via kynurenine); L-tryptophan degradation XII (Geobacillus); superpathway of aromatic compound degradation via 2-hydroxypentadienoate
Expected taxonomic range: Bacteria
References: PMID 803956, 6431906, 4316270, 9264543, 14592712, 4628622, 9628740, 14897807

Summary (from the reference record of this pathway):
The aerobic degradation of L-tryptophan by eukaryotes, often referred to as the kynurenine pathway, is the major route of L-tryptophan degradation in mammals (see L-tryptophan degradation III (eukaryotic)). The enzymology of the kynurenine pathway in humans and in yeasts has been largely elucidated over the last 20 years, and the genes for most of the enzymes have been identified. In contrast, a lot less is known about the aerobic degradation of L-tryptophan in bacteria. It was shown early on that certain unidentified Pseudomonads could oxidize tryptophan to catechol through kynurenine and anthranilate [PMID 14897807]. In some species of Pseudomonadaceae and Bacillaceae the oxidative degradation of exogenous L-tryptophan was implicated as a sole source of carbon and nitrogen [PMID 803956, 4316270, 4628622].

Tryptophan 2,3-dioxygenase (TDO; EC 1.13.11.11, 1.13.11.42) activity has been described in some bacteria [PMID 6431906], but no corresponding genes have been identified until recently. The fact that some bacteria can degrade kynurenine further suggested the presence of two additional enzymes, kynurenine formamidase and kynureninase. Based on sequence similarity to eukaryotic genes, the gene encoding kynureninase (KYN; EC 3.7.1.3) was cloned from Pseudomonas fluorescens [PMID 9264543], and the corresponding enzyme was characterized in detail [PMID 9628740]. Later, similarity to eukaryotic sequences revealed the bacterial gene encoding tryptophan dioxygenase in several bacteria [PMID 14592712]. Finally, chromosomal gene clustering analysis revealed the presence of the third gene, encoding kynurenine formamidase (EC 3.5.1.19) in an operon including the other two genes [PMID 14592712]. This functional prediction was experimentally verified by cloning, expression and enzymatic characterization of recombinant kynurenine formamidase orthologs from Bacillus cereus, Pseudomonas aeruginosa and Cupriavidus metallidurans CH34. In addition, functional expression in Escherichia coli of the Cupriavidus metallidurans CH34 putative kynBAU operon encoding all three genes confirmed the function of this operon [PMID 14592712].

Steps:
1. L-tryptophan + dioxygen => N-Formyl-L-kynurenine (EC 1.13.11.11, 1.13.11.52; RXN-8665)
2. N-Formyl-L-kynurenine + H2O => L-kynurenine + formate + H+ (EC 3.5.1.9; ARYLFORMAMIDASE-RXN)
3. L-kynurenine + H2O => H+ + L-alanine + anthranilate (EC 3.7.1.3; KYNURENINASE-RXN)

Genes (8): Kynu, Tdo2, Ido1, Afmid, For4, For3, For1, For5
